A compound

Properties:
Formula: C49H66N10O10S2
Exact mass: 1018.4405
Mol weight: 1019.24

The compound described above: Octreotide
KEGG compound C07306
Also called: D-Phenylalanyl-L-cysteinyl-L-phenylalanyl-D-tryptophyl-L-lysyl-L- threonyl-N-((1R,2R)-2-hydroxy-1-(hydroxymethyl)propyl)-L- cysteinamide cyclic (2->7)-disulfide

Comment:
Same as: D00442

Cross-references:
CAS: 83150-76-9
PubChem: 9514
ChEBI: 7726
J-GLOBAL: J23.724H
